Relations between molecules in a Homo sapiens pathway from PANTHER.
The pairs below are inferred automatically from reactions and complexes. Any citations are for those, not for the pair itself.

- homocysteine is consumed under control of MTR [PMID 20532609].
- Each of cysteine, o-succinylhomoserine is used to produce cystathionine, succinate salt.
- Each of succinyl-CoA, L-homoserine is used to produce coenzyme A, o-succinylhomoserine.
- homocysteine is used to produce L-methionine, tetrahydrofolate.
- cystathionine is used to produce ammonia, homocysteine, pyruvate.
- MTR controls production of L-methionine [PMID 8968736, 9013615]; tetrahydrofolate.
- cysteine reacts with o-succinylhomoserine.
- succinyl-CoA reacts with L-homoserine.

Genes (1): MTR
Small molecules (12): L-homoserine; L-methionine; ammonia; coenzyme A; cystathionine; cysteine; homocysteine; o-succinylhomoserine; pyruvate; succinate salt; succinyl-CoA; tetrahydrofolate

Pathway: Methionine biosynthesis